L-proline biosynthesis in Ligilactobacillus salivarius (strain UCC118) (Lactobacillus salivarius)

Class: Amino-acid biosynthesis

Sub-pathway: L-glutamate 5-semialdehyde from L-glutamate
Step 1 of 2: Glutamate 5-kinase, gene proB (LSL_1612), UniProt Q1WRR5, EC 2.7.2.11
  L-glutamate + ATP = L-glutamyl 5-phosphate + ADP [RHEA:14877]
  Location: Cytoplasm
  Function: Catalyzes the transfer of a phosphate group to glutamate to form L-glutamate 5-phosphate.
  Evidence for the pathway: by sequence model
Step 2 of 2: Gamma-glutamyl phosphate reductase, gene proA (LSL_1611), UniProt Q1WRR6, EC 1.2.1.41
  L-glutamate 5-semialdehyde + phosphate + NADP(+) = L-glutamyl 5-phosphate + NADPH + H(+) [RHEA:19541]
  Location: Cytoplasm
  Function: Catalyzes the NADPH-dependent reduction of L-glutamate 5-phosphate into L-glutamate 5-semialdehyde and phosphate. The product spontaneously undergoes cyclization to form 1-pyrroline-5-carboxylate.
  Evidence for the pathway: by sequence model
